TSST (cpd02026) in ModelSEED biochemistry

formula C27H48N9O10S2, charge 1, mass 722.0; SMILES [NH3+][C@@H](CCC(=O)N[C@H]1CSSC[C@H](NC(=O)CC[C@H]([NH3+])C(=O)[O-])C(=O)NCC(=O)NCCC[NH2+]CCCCNC(=O)CNC1=O)C(=O)[O-]; InChIKey LZMSXDHGHZKXJD-VJANTYMQSA-O

Synonyms: (2S,2'S)-5,5'-{[(4R,23R)-5,8,19,22-tetraoxo-1,2-dithia-6,9,18,21-tetraaza-13-azoniacyclotetracosane-4,23-diyl]diimino}bis(2-azaniumyl-5-oxopentanoate); Oxidized trypanothione; Trypanothione disulfide; oxidized trypanothione; trypanothione disulfide; trypanothione disulfide cation

KEGG C03170; MetaCyc TRYPANOTHIONE-DISULFIDE; ChEBI 58661

Formed in:
- NADP + TSH <=> NADPH + H+ + TSST (rxn02705, EC 1.8.1.12)
- Dehydroascorbate + TSH <=> L-Ascorbate + H+ + TSST (rxn12048)
- TSH + Tryparedoxin disulfide <=> 2 H+ + TSST + Tryparedoxin (rxn12051)
- TSH + ROOH <=> H2O + TSST + ROH (rxn12052, EC 1.11.1.15)
Consumed in:
- H2O + TSST + 2'-Deoxyribonucleoside diphosphate <=> TSH + Ribonucleoside diphosphate (rxn12054, EC 1.17.4.1)